NFIC: pathway-derived functional interactions
Reactome functional interaction network. Organism: Homo sapiens.

NFIC acts on [activation] CRCP, POLR1C, POLR1D, POLR2E, POLR2F, POLR2H, POLR2K, POLR2L, POLR3A, POLR3B, POLR3C, POLR3D, POLR3E, POLR3F, POLR3G, POLR3GL, POLR3H, POLR3K.
NFIC acts on [expression control] ADA, AFP, AHSG, ALAS1, ALDOA, AMELX, AMELY, APOA2, ARG1, ATP1A1, C4A, C4BPB, CGA, COL18A1, COL1A1, CSNK2A1, CSNK2A2, CYP11A1, CYP17A1, CYP1A2, CYP27B1, DDB1, DDB2, EDN1, ELN, F13A1, F3, FN1, GFAP, GH2, GNRH1, GOT1, GTF3C1, GTF3C2, GUCY1B1, HBA1, HMGB1, HMOX1, HNRNPA1, HRAS, HSD11B2, HSPA1B, IL6, INSR, KRT17, LHCGR, MBL2, MBP, MYC, NEFM, NOL3, NPY, NR3C1, PCK2, PFKFB1, PGK1, PIR, PKLR, PLAT, PLPPR3, POLD2, POLE2, PON1, POU1F1, RBP1, RPE65, SCD, SFTPB, SFTPC, SLC2A4, SLC34A2, SMUG1, SOD1, SPATA2, STMN1, TF, TFAP2A, TFPI2, TINAGL1, TNNC2, TRIM26, UGT8, UROS, VWF.
NFIC acts on and is acted on by [expression control] TP53.
NFIC inhibits (-) and is acted on by [activation, inhibition, same reaction] FOXA1.
NFIC inhibits (-) and is acted on by [activation, inhibition] CREBBP, EP300, ESR1, FOS, POU2F1, SP1.
NFIC is acted on by [activation, expression control, inhibition] JUN.
NFIC is acted on by [expression control] SUZ12, ZBTB7A.
NFIC is functionally linked, without direction, to [same reaction] FOXA2, FOXA3, NFIA, NFIB, NFIX, SSB.